Curated chemical-gene interactions, Comparative Toxicogenomics Database
Organism: Homo sapiens

The compound results in decreased activity of protein:
- AKR1B10 (PMID 30469331)

Compound: cohumulone (MeSH C442487)
